Vipr1 (MGI:MGI:109272)
Organism: Mus musculus
Type: Gene Ontology causal activity model

Other statements:
- Vipr1 (part of signaling receptor complex) [PMID 23382219]